Equation: isopentenyl diphosphate + dimethylallyl diphosphate = neryl diphosphate + diphosphate
Left side:
- isopentenyl diphosphate [isopentenyl diphosphate(3−)]: CHEBI:128769; formula C5H9O7P2, charge -3; SMILES C=C(C)CCOP(=O)([O-])OP(=O)([O-])[O-]
- dimethylallyl diphosphate [prenyl diphosphate(3−)]: CHEBI:57623; formula C5H9O7P2, charge -3; SMILES CC(C)=CCOP(=O)([O-])OP(=O)([O-])[O-]
Right side:
- neryl diphosphate [neryl diphosphate(3−)]: CHEBI:57665; formula C10H17O7P2, charge -3; SMILES CC(C)=CCC/C(C)=C\COP(=O)([O-])OP(=O)([O-])[O-]
- diphosphate [diphosphate(3−)]: CHEBI:33019; formula HO7P2, charge -3; SMILES O=P([O-])([O-])OP(=O)([O-])O
Reaction SMILES (left to right): C=C(C)CCOP(=O)([O-])OP(=O)([O-])[O-].CC(C)=CCOP(=O)([O-])OP(=O)([O-])[O-]>>CC(C)=CCC/C(C)=C\COP(=O)([O-])OP(=O)([O-])[O-].O=P([O-])([O-])OP(=O)([O-])O
Status: approved, chemically balanced.

Enzymes curated in Swiss-Prot (3 proteins, 1 organisms):
- Solanum lycopersicum (Tomato) (Lycopersicon esculentum): CPT1 (C1K5M2; physiological direction left-to-right; experimental; PMID:19487664, PMID:23134568, PMID:23757397); CPT6 (K7W9N9; physiological direction left-to-right; experimental; PMID:23134568); CPT2 (K7WQ45; physiological direction left-to-right; experimental; PMID:25786135)

Literature: PMID:19155349, PMID:19487664

Enzyme classification: EC 2.5.1.28, dimethylallylcistransferase
Gene Ontology function: GO:0047863 dimethylallylcistransferase activity
Cross-references: MetaCyc DIMETHYLALLYLCISTRANSFERASE-RXN; KEGG R01659
Comment: RHEA:11328 part of RHEA:27810. RHEA:11328 part of RHEA:55520.
Rhea entry RHEA:11328.
